# K/Cl co-transporter
Organism: Homo sapiens
Source: UniProt family, subfamily

Members (4):
- SLC12A4, SLC12A5, SLC12A6, SLC12A7